Biotransformation rule bt0387: 4-Aminobenzenesulfonate derivative -> 4-Hydroxybenzenesulfonate derivative (EAWAG-BBD)

Aerobic Likelihood: Unlikely
EAWAG-BBD Reaction(s):
- 4-Aminobenzenesulfonate (Nc1ccc(cc1)S([O-])(=O)=O) + NADH+ + H+ + 1/2O2 => 4-Sulfophenol (Oc1ccc(cc1)S([O-])(=O)=O) + NAD+ + NH3; catalysed by 4-aminobenzenesulfonate 4-monooxygenase (EC 1.14.13.-); reference: Balba MT, Khan MR, Evans WC. Biochem Soc Trans (1979) 7(2): 405-7.
Similarities:
bt0388: 4-Aminophenol derivative --> 1,4-Dihydroxybenzenoid
Enzymes whose known reactions match this rule in silico (enviLink): 4-aminobenzenesulfonate 4-monooxygenase (EC 1.14.13.-).